# CcpA regulon

Organism: Streptococcus pneumoniae D39
Source: CollecTF

Activated targets (31):
- SPD_0092: site TGTAAACGATTTCA at NC_008533.1:92759-92772, Consensus search, DNA-array expression analysis, PMID 22039538
- SPD_1011: site TTAAACTGCTTTCA at NC_008533.1:1023623-1023636, Consensus search, DNA-array expression analysis, PMID 22039538
- SPD_1415: site AGAAAGCGTTTTCA at NC_008533.1:1434415-1434428, Consensus search, DNA-array expression analysis, PMID 22039538
- SPD_1495: site TGTAATCGATTTCA at NC_008533.1:1512665-1512678, Consensus search, DNA-array expression analysis, PMID 22039538
- SPD_1126: site TGCAACCGATTTAAA at NC_008533.1:1156861-1156875, Consensus search, DNA-array expression analysis, PMID 22039538
- SPD_0420: site TGAAATCGGTTACTT at NC_008533.1:419566-419580, Consensus search, DNA-array expression analysis, PMID 22039538
- SPD_0065: site ATGAAAGCGCAAACTT at NC_008533.1:65808-65823, Consensus search, DNA-array expression analysis, PMID 22039538
- SPD_0093: site ACAAAAACGCTTACAT at NC_008533.1:94830-94845, Consensus search, DNA-array expression analysis, PMID 22039538
- SPD_0265: site TGGAAAAGGCTTTCTT at NC_008533.1:264542-264557, Consensus search, DNA-array expression analysis, PMID 22039538
- SPD_0404: site ATGAAATCGGTATCTT at NC_008533.1:404732-404747, Consensus search, DNA-array expression analysis, PMID 22039538
- SPD_0559: site TTGACAACGGTTTCAT at NC_008533.1:576943-576958, Consensus search, DNA-array expression analysis, PMID 22039538
- SPD_0621: site AAGCAAACGCTTACTT at NC_008533.1:642462-642477, Consensus search, DNA-array expression analysis, PMID 22039538
- SPD_0661: site ACGAAAACGTTTGCAC at NC_008533.1:678853-678868, Consensus search, DNA-array expression analysis, PMID 22039538
- SPD_1010: site AAGTAATCGCTTTCTT at NC_008533.1:1025729-1025744, Consensus search, DNA-array expression analysis, PMID 22039538
- SPD_1075: site CAGAAAACGCTTCCTA at NC_008533.1:1102060-1102075, Consensus search, DNA-array expression analysis, PMID 22039538
- SPD_1409: site TATAAAGCGTTTTCAT at NC_008533.1:1429282-1429297, Consensus search, DNA-array expression analysis, PMID 22039538
- SPD_1496: site ATGAAATCGCATACAA at NC_008533.1:1512147-1512162, Consensus search, DNA-array expression analysis, PMID 22039538
- SPD_1610: site ATGAAACCGTTTCCTT at NC_008533.1:1626428-1626443, Consensus search, DNA-array expression analysis, PMID 22039538
- SPD_1634: site GTGTAATCGTTTTCTT at NC_008533.1:1649339-1649354, Consensus search, DNA-array expression analysis, PMID 22039538
- SPD_1774: site TATAAAACGTTTTCAA at NC_008533.1:1770932-1770947, Consensus search, DNA-array expression analysis, PMID 22039538
- SPD_1834: site ATGAAACTGTTTACAA at NC_008533.1:1821959-1821974, Consensus search, DNA-array expression analysis, PMID 22039538
- SPD_1978: site TAGAAAGCGTTTTCTT at NC_008533.1:1952529-1952544, Consensus search, DNA-array expression analysis, PMID 22039538
- SPD_2013: site AAGAAAGCGCTTTATT at NC_008533.1:1991284-1991299, Consensus search, DNA-array expression analysis, PMID 22039538
- SPD_2014: site AATGAAAGGGGTAACAAAT at NC_008533.1:1992809-1992827, Consensus search, DNA-array expression analysis, PMID 22039538
- SPD_0089: site TTTGTATTCGTTATCATTA at NC_008533.1:88873-88891, Consensus search, DNA-array expression analysis, PMID 22039538
- SPD_0159: site CATGAAAAAGAAACCAATT at NC_008533.1:163874-163892, Consensus search, DNA-array expression analysis, PMID 22039538
- SPD_0460: site AATGGAAAAGAATACACTC at NC_008533.1:469825-469843, Consensus search, DNA-array expression analysis, PMID 22039538
- SPD_0667: site AATGTTTGCGTTATCATTT at NC_008533.1:687524-687542, Consensus search, DNA-array expression analysis, PMID 22039538
- SPD_0771: site AGTGTAAACGATAACAGGA at NC_008533.1:781889-781907, Consensus search, DNA-array expression analysis, PMID 22039538
- SPD_1360: site TATGTAACCGGTAACACAT at NC_008533.1:1376644-1376662, Consensus search, DNA-array expression analysis, PMID 22039538
- SPD_1488: site ATTGAAAATGATGTCAACT at NC_008533.1:1505422-1505440, Consensus search, DNA-array expression analysis, PMID 22039538

Repressed targets (11):
- SPD_0063: site ATATAATCGCTATCAA at NC_008533.1:64495-64510, Consensus search, DNA-array expression analysis, PMID 22039538
- SPD_0277: site AAGAATGCGTTTTTAT at NC_008533.1:274483-274498, Consensus search, DNA-array expression analysis, PMID 22039538
- SPD_0286: site TTGTAAACGGTTTCTA at NC_008533.1:285058-285073, Consensus search, DNA-array expression analysis, PMID 22039538
- SPD_0526: site GAGAAAGGGTTTACAT at NC_008533.1:536845-536860, Consensus search, DNA-array expression analysis, PMID 22039538
- SPD_1341: site TATTAAACGCTTCCAA at NC_008533.1:1355905-1355920, Consensus search, DNA-array expression analysis, PMID 22039538
- SPD_1401: site TTTGTAAGCTATTCCAAAC at NC_008533.1:1420955-1420973, Consensus search, DNA-array expression analysis, PMID 22039538
- SPD_1910: site ATTGACAACACTGCCAAAA at NC_008533.1:1882106-1882124, Consensus search, DNA-array expression analysis, PMID 22039538
- SPD_1026: site ATCGAAAACGATAGCATCA at NC_008533.1:1052309-1052327, Consensus search, DNA-array expression analysis, PMID 22039538
- SPD_0098: site ATTGTTACCGATCACATTC at NC_008533.1:98914-98932, Consensus search, DNA-array expression analysis, PMID 22039538
- SPD_0714: site TGAAATCGAAACCAT at NC_008533.1:729535-729549, Consensus search, DNA-array expression analysis, PMID 22039538
- SPD_1247: site TTAAATCGTTTTCA at NC_008533.1:1274633-1274646, Consensus search, DNA-array expression analysis, PMID 22039538

Targets with both effects (6):
- SPD_0311: site GGCAAACGCTTGCA at NC_008533.1:310644-310657, Consensus search, DNA-array expression analysis, PMID 22039538
- SPD_1050: site GATGAAAATGGTATCATCT at NC_008533.1:1080214-1080232, Consensus search, DNA-array expression analysis, PMID 22039538
- SPD_0097: site TATGAAAAAGCAATCACTC at NC_008533.1:97943-97961, Consensus search, DNA-array expression analysis, PMID 22039538
- SPD_1515: site TGTTATCTTTTTCAA at NC_008533.1:1538043-1538057, Consensus search, DNA-array expression analysis, PMID 22039538
- SPD_2012: site TGTCAAAGCTTTCAT at NC_008533.1:1988558-1988572, Consensus search, DNA-array expression analysis, PMID 22039538
- SPD_1933: site TTAAAAACGCTTGCAA at NC_008533.1:1907164-1907179, Consensus search, DNA-array expression analysis, PMID 22039538

Regulator gene: A0A0H2ZQ65
